Relations of Homo sapiens 11-cis-retinal in HumanCyc, through Pathway Commons
These relations were computed from reaction records, so a cited paper may support only one of the underlying steps.

11-cis-retinal is produced from 11-cis-retinol [PMID 1503811, 7836368, 10369264, 12226107, 12367507, 12372410 and 5 more].